Reaction: erythritol + NAD(P) = NAD(P)H + D-erythrose
Not balanced or not checked.
Compounds:
- erythritol (MNXM1371602; chebi:17113), C4H10O4, charge 0, SMILES OC[C@@H](O)[C@@H](O)CO
- NAD(P) (MNXM137; metacycM:NAD-P-OR-NOP), C21H25N7O14P2*, charge -1, SMILES [*]O[C@@H]1[C@H](O)[C@@H](COP(=O)([O-])OP(=O)([O-])OC[C@H]2O[C@@H]([N+]3=CC=CC(C(N)=O)=C3)[C@H](O)[C@@H]2O)O[C@H]1N1C=NC2=C(N)N=CN=C21
- NAD(P)H (MNXM162231; metacycM:NADH-P-OR-NOP), C21H26N7O14P2*, charge -2, SMILES [*]O[C@@H]1[C@H](O)[C@@H](COP(=O)([O-])OP(=O)([O-])OC[C@H]2O[C@@H](N3C=CCC(C(N)=O)=C3)[C@H](O)[C@@H]2O)O[C@H]1N1C=NC2=C1N=CN=C2N
- D-erythrose (MNXM737002; chebi:27904), C4H8O4, charge 0, SMILES O=C[C@H](O)[C@H](O)CO

The same reaction in each source database:
- MetaCyc: erythritol + NAD(P)+ <=> D-erythrose + NAD(P)H + H+

Names: alcohol dehydrogenase (NADP(+))
EC numbers: 1.1.1.2 (alcohol dehydrogenase (NADP(+)))
Source identifiers: MetaCyc RXN-23191
MetaNetX MNXR199864
